Signalling family: Adhesion by Nectin
Organism: Homo sapiens
Source: CellPhoneDB v5

Ligand -> receptor pairs (+ joins subunits):
- NECTIN1 -> CADM3 (adhesion-adhesion)
- NECTIN1 -> NECTIN4 (adhesion-adhesion; PMID 22902367)
- NECTIN1 -> NECTIN3 (adhesion-adhesion; PMID 12740392)
- NECTIN2 -> NECTIN3 (adhesion-adhesion; PMID 19011627, 12740392)

Ligand-side genes: NECTIN1 (Nectin-1); NECTIN2 (Nectin-2)
Receptor genes: CADM3 (Cell adhesion molecule 3); NECTIN3 (Nectin-3); NECTIN4 (Nectin-4)